HTN3 (histatin 3)
Signalling relations curated in SPIKE. Organism: Homo sapiens.

Interacts with: MUC7 (Y2H) [PMID 16203048, 17145710]